MNXR174854: ATP phosphohydrolase (disaccharide-importing)

Reaction: agarohexaose [side 1] + H(+) [side 1] + ADP [side 1] + phosphate [side 1] = agarohexaose [side 2] + ATP [side 1] + H2O [side 1]
Mass and charge balanced. Transport between compartments.
EC numbers: 3.6.3.18 (Transferred entry: 7.5.2.2)

The same reaction in each source database:
- ModelSEED rxn18535 (ATP phosphohydrolase (disaccharide-importing); 3.6.3.18-RXN.ce.metaexp.CPD-13438_CPD-13438; oligosaccharide-transporting ATPase): H2O [inside] + ATP [inside] + agarohexaose [outside] = ADP [inside] + Phosphate [inside] + H+ [inside] + agarohexaose [inside]
